Equation: L-methionine = D-methionine
Left side:
- L-methionine [L-methionine zwitterion]: CHEBI:57844; formula C5H11NO2S, charge 0; SMILES CSCC[C@H]([NH3+])C(=O)[O-]
Right side:
- D-methionine [D-methionine zwitterion]: CHEBI:57932; formula C5H11NO2S, charge 0; SMILES CSCC[C@@H]([NH3+])C(=O)[O-]
Reaction SMILES (left to right): CSCC[C@H]([NH3+])C(=O)[O-]>>CSCC[C@@H]([NH3+])C(=O)[O-]
Status: approved, chemically balanced.
Specific form of: an L-alpha-amino acid = a D-alpha-amino acid (RHEA:18317)

Enzymes curated in Swiss-Prot (7 proteins, 7 organisms):
- Aeromonas hydrophila subsp. hydrophila (strain ATCC 7966 / DSM 30187 / BCRC 13018 / CCUG 14551 / JCM 1027 / KCTC 2358 / NCIMB 9240 / NCTC 8049): bsr (A0KLG5; experimental; PMID:24419381)
- Bacillus subtilis (strain 168): racX (P32960; experimental; PMID:28894939)
- Pseudomonas taetrolens: argR (I0J1I6; experimental; PMID:19300994)
- Pyrococcus horikoshii (strain ATCC 700860 / DSM 12428 / JCM 9974 / NBRC 100139 / OT-3): PH0138 (O57878; experimental; PMID:28343923)
- Thermococcus kodakarensis (strain ATCC BAA-918 / JCM 12380 / KOD1) (Pyrococcus kodakaraensis (strain KOD1)): TK1211 (Q5JGG6; experimental; PMID:33468590)
- Thermococcus litoralis (strain ATCC 51850 / DSM 5473 / JCM 8560 / NS-C): OCC_10945 (H3ZR39; experimental; PMID:33942867)
- Vibrio cholerae serotype O1 (strain ATCC 39315 / El Tor Inaba N16961): bsrV (Q9KSE5; experimental; PMID:19762646, PMID:24419381)

Literature: PMID:24419381

Enzyme classification: EC 5.1.1.2, methionine racemase
Gene Ontology function: GO:0018111 methionine racemase activity
Cross-references: MetaCyc METHIONINE-RACEMASE-RXN; KEGG R00655
Comment: Published in: Kallio, R.E. and Larson, A.D. Methionine degradation by a species of Pseudomonas. In: McElroy, W.D. and Glass, H.B. (Eds.), A Symposium on Amino Acid Metabolism, Johns Hopkins Press, Baltimore, 1955, p. 616-634.
Rhea entry RHEA:12492.
